Biosynthetic pathway of the major phospholipids in bacteria
Streptococcus mitis and S. oralis Lack a Requirement for CdsA, the Enzyme Required for Synthesis of Major Membrane Phospholipids in Bacteria. Hannah M. Adams, et al. Antimicrob Agents Chemother. 2017 May;61(5):e02552-16. PMC5404519, F1

Biosynthetic pathway of the major phospholipids in bacteria. Abbreviations: PA, phosphatidic acid; CDP-DAG, CDP-diacylglycerol; PS, phosphatidylserine; PE, phosphatidylethanolamine; G-3-P, glycerol-3-phosphate; PG-P, phosphatidylglycerol-3-P; PG, phosphatidylglycerol; CL, cardiolipin.

Candidate Homo sapiens genes, from OCR of the figure and alias matching: PSD, PGP, C1S
